Equation: (1S,2R)-1-C-(indol-3-yl)glycerol 3-phosphate + L-serine = D-glyceraldehyde 3-phosphate + L-tryptophan + H2O
Left side:
- (1S,2R)-1-C-(indol-3-yl)glycerol 3-phosphate [(1S,2R)-1-C-(indol-3-yl)glycerol 3-phosphate(2−)]: CHEBI:58866; formula C11H12NO6P, charge -2; SMILES O=P([O-])([O-])OC[C@@H](O)[C@@H](O)c1c[nH]c2ccccc12
- L-serine [L-serine zwitterion]: CHEBI:33384; formula C3H7NO3, charge 0; SMILES [NH3+][C@@H](CO)C(=O)[O-]
Right side:
- D-glyceraldehyde 3-phosphate [D-glyceraldehyde 3-phosphate(2−)]: CHEBI:59776; formula C3H5O6P, charge -2; SMILES O=C[C@H](O)COP(=O)([O-])[O-]
- L-tryptophan [L-tryptophan zwitterion]: CHEBI:57912; formula C11H12N2O2, charge 0; SMILES [NH3+][C@@H](Cc1c[nH]c2ccccc12)C(=O)[O-]
- H2O [water]: CHEBI:15377; formula H2O, charge 0; SMILES O
Reaction SMILES (left to right): O=P([O-])([O-])OC[C@@H](O)[C@@H](O)C1=CNC2=C1C=CC=C2.[NH3+][C@@H](CO)C(=O)[O-]>>[H]C(=O)[C@H](O)COP(=O)([O-])[O-].[NH3+][C@@H](CC1=CNC2=C1C=CC=C2)C(=O)[O-].[H]O[H]
Status: approved, chemically balanced.

Enzymes curated in Swiss-Prot (1002 proteins, 631 organisms):
- Arabidopsis thaliana (Mouse-ear cress): TRPA1 (O22765; experimental; PMID:18844775); TSB1 (P14671); TSB2 (P25269); TSA1 (Q42529)
- Acaryochloris marina (strain MBIC 11017): trpA (B0C6F8; by sequence model)
- Acidiphilium cryptum (strain JF-5): trpB (A5FY57; by sequence model); trpA (A5FY58; by sequence model)
- Acidithiobacillus ferrooxidans (strain ATCC 23270 / DSM 14882 / CIP 104768 / NCIMB 8455) (Ferrobacillus ferrooxidans (strain ATCC 23270)): trpA (B7J4S8; by sequence model); trpB (B7J4S9; by sequence model)
- Acidithiobacillus ferrooxidans (strain ATCC 53993 / BNL-5-31) (Leptospirillum ferrooxidans (ATCC 53993)): trpA (B5EK17; by sequence model); trpB (B5EK18; by sequence model)
- Acidothermus cellulolyticus (strain ATCC 43068 / DSM 8971 / 11B): trpA (A0LTT7; by sequence model)
- Acidovorax ebreus (strain TPSY) (Diaphorobacter sp. (strain TPSY)): trpA (B9MDL9; by sequence model)
- Acidovorax sp. (strain JS42): trpA (A1WAT8; by sequence model)
- Acinetobacter baumannii (strain AB0057): trpA (B7I8K2; by sequence model)
- Acinetobacter baumannii (strain AB307-0294): trpA (B7GWQ5; by sequence model)
- Acinetobacter baumannii (strain ACICU): trpA (B2HYJ0; by sequence model)
- Acinetobacter baumannii (strain ATCC 17978 / DSM 105126 / CIP 53.77 / LMG 1025 / NCDC KC755 / 5377): trpA (A3M8N2; by sequence model)
- Acinetobacter baumannii (strain AYE): trpA (B0V529; by sequence model)
- Acinetobacter baumannii (strain SDF): trpA (B0VRF8; by sequence model)
- Acinetobacter baylyi (strain ATCC 33305 / BD413 / ADP1): trpA (Q6FEE6; by sequence model); trpB (Q6FEF1; by sequence model)
- Acinetobacter calcoaceticus: trpB (P16706)
- Actinobacillus pleuropneumoniae serotype 3 (strain JL03): trpB (B0BU72; by sequence model); trpA (B0BU73; by sequence model)
- Actinobacillus pleuropneumoniae serotype 5b (strain L20): trpB (A3MZI7; by sequence model); trpA (A3MZI8; by sequence model)
- Actinobacillus pleuropneumoniae serotype 7 (strain AP76): trpB (B3GX46; by sequence model); trpA (B3GX47; by sequence model)
- Actinobacillus succinogenes (strain ATCC 55618 / DSM 22257 / CCUG 43843 / 130Z): trpB (A6VPD9; by sequence model); trpA (A6VPE0; by sequence model)
- Aeromonas hydrophila subsp. hydrophila (strain ATCC 7966 / DSM 30187 / BCRC 13018 / CCUG 14551 / JCM 1027 / KCTC 2358 / NCIMB 9240 / NCTC 8049): trpB (A0KMD0; by sequence model); trpA (A0KMD1; by sequence model)
- Aeromonas salmonicida (strain A449): trpA (A4SKT0; by sequence model); trpB (A4SKT1; by sequence model)
- Aeropyrum pernix (strain ATCC 700893 / DSM 11879 / JCM 9820 / NBRC 100138 / K1): trpA (Q9Y8T3; by sequence model); trpB1 (Q9Y8T5); trpB2 (Q9Y9H2)
- Afipia carboxidovorans (strain ATCC 49405 / DSM 1227 / KCTC 32145 / OM5) (Oligotropha carboxidovorans): trpB (B6JCP2; by sequence model); trpA (B6JCP3; by sequence model)
- Agrobacterium fabrum (strain C58 / ATCC 33970) (Agrobacterium tumefaciens (strain C58)): trpA (Q8UJA9; by sequence model); trpB (Q8UJB0)
- Albidiferax ferrireducens (strain ATCC BAA-621 / DSM 15236 / T118) (Rhodoferax ferrireducens): trpB (Q21XI6; by sequence model); trpA (Q21XI7; by sequence model)
- Alcanivorax borkumensis (strain ATCC 700651 / DSM 11573 / NCIMB 13689 / SK2): trpA (Q0VPJ0; by sequence model)
- Aliivibrio fischeri (strain ATCC 700601 / ES114) (Vibrio fischeri): trpB (Q5E623; by sequence model); trpA (Q5E624; by sequence model)
- Aliivibrio fischeri (strain MJ11) (Vibrio fischeri): trpA (B5FDB6; by sequence model); trpB (B5FDB7; by sequence model)
- Aliivibrio salmonicida (strain LFI1238) (Vibrio salmonicida (strain LFI1238)): trpA (B6EJA2; by sequence model); trpB (B6EJA3; by sequence model)
- Alkalilimnicola ehrlichii (strain ATCC BAA-1101 / DSM 17681 / MLHE-1): trpA (Q0A9A1; by sequence model)
- Alkaliphilus metalliredigens (strain QYMF): trpB (A6TM76; by sequence model); trpA (A6TM77; by sequence model)
- Alteromonas mediterranea (strain DSM 17117 / CIP 110805 / LMG 28347 / Deep ecotype): trpB (B4S1J4; by sequence model)
- Anoxybacillus flavithermus (strain DSM 21510 / WK1): trpB (B7GHQ9; by sequence model)
- Antithamnion sp. (Red alga): trpA (P31204; by sequence model)
- Aquifex aeolicus (strain VF5): trpB1 (O66923); trpB2 (O67409); trpA (O67502; by sequence model)
- Archaeoglobus fulgidus (strain ATCC 49558 / DSM 4304 / JCM 9628 / NBRC 100126 / VC-16): trpB1 (O28672); trpA (O28673; by sequence model); trpB2 (O29028)
- Aromatoleum aromaticum (strain DSM 19018 / LMG 30748 / EbN1) (Azoarcus sp. (strain EbN1)): trpA (Q5P1I9; by sequence model)
- Azoarcus olearius: trpA (A1K4B0; by sequence model)
- Azobacteroides pseudotrichonymphae genomovar. CFP2: trpB (B6YQ32; by sequence model); trpA (B6YR34; by sequence model)
- Azorhizobium caulinodans (strain ATCC 43989 / DSM 5975 / JCM 20966 / LMG 6465 / NBRC 14845 / NCIMB 13405 / ORS 571): trpA (A8HQ60; by sequence model)
- Azospirillum brasilense: trpA (Q9LAG8; by sequence model)
- Azotobacter vinelandii (strain DJ / ATCC BAA-1303): trpB (C1DH66; by sequence model); trpA (C1DH67; by sequence model)
- Bacillus anthracis: trpA (Q81TL7; by sequence model); trpB (Q81TL8; by sequence model)
- Bacillus anthracis (strain A0248): trpB (C3P3U0; by sequence model); trpA (C3P3U1; by sequence model)
- Bacillus anthracis (strain CDC 684 / NRRL 3495): trpA (C3LAV7; by sequence model); trpB (C3LAV8; by sequence model)
- Bacillus cereus (strain 03BB102): trpB (C1ELF0; by sequence model); trpA (C1ELF1; by sequence model)
- Bacillus cereus (strain AH187): trpB (B7I0F2; by sequence model); trpA (B7I0F3; by sequence model)
- Bacillus cereus (strain AH820): trpA (B7JET1; by sequence model)
- Bacillus cereus (strain ATCC 10987 / NRS 248): trpA (Q73BQ6; by sequence model); trpB (Q73BQ7; by sequence model)
- Bacillus cereus (strain ATCC 14579 / DSM 31 / CCUG 7414 / JCM 2152 / NBRC 15305 / NCIMB 9373 / NCTC 2599 / NRRL B-3711): trpA (Q81GG4; by sequence model); trpB (Q81GG5; by sequence model)
- Bacillus cereus (strain B4264): trpB (B7HH01; by sequence model); trpA (B7HH02; by sequence model)
- Bacillus cereus (strain G9842): trpB (B7IM76; by sequence model); trpA (B7IM77; by sequence model)
- Bacillus cereus (strain Q1): trpB (B9IU38; by sequence model)
- Bacillus cereus (strain ZK / E33L): trpA (Q63EC6; by sequence model); trpB (Q63EC7; by sequence model)
- Bacillus licheniformis (strain ATCC 14580 / DSM 13 / JCM 2505 / CCUG 7422 / NBRC 12200 / NCIMB 9375 / NCTC 10341 / NRRL NRS-1264 / Gibson 46): trpB (Q65I35; by sequence model); trpA (Q65I36; by sequence model)
- Bacillus mycoides (strain KBAB4) (Bacillus weihenstephanensis): trpB (A9VJW2; by sequence model); trpA (A9VJW3; by sequence model)
- Bacillus pumilus (strain SAFR-032): trpA (A8FEJ7; by sequence model); trpB (A8FEJ8; by sequence model)
- Bacillus subtilis (strain 168): trpB (P07600); trpA (P07601; by sequence model)
- Bacillus subtilis subsp. natto: trpA (Q8KZ93; by sequence model)
- Bacillus thuringiensis (strain Al Hakam): trpB (A0RB64; by sequence model); trpA (A0RB65; by sequence model)
- Bacillus thuringiensis subsp. konkukian (strain 97-27): trpA (Q6HLU3; by sequence model); trpB (Q6HLU4; by sequence model)
- Bacillus velezensis (strain DSM 23117 / BGSC 10A6 / LMG 26770 / FZB42) (Bacillus amyloliquefaciens subsp. plantarum): trpA (A7Z615; by sequence model); trpB (A7Z616; by sequence model)
- Bacteroides fragilis (strain ATCC 25285 / DSM 2151 / CCUG 4856 / JCM 11019 / LMG 10263 / NCTC 9343 / Onslow / VPI 2553 / EN-2): trpA (Q5LBZ2; by sequence model); trpB (Q5LBZ8; by sequence model)
- Bacteroides fragilis (strain YCH46): trpA (Q64SX3; by sequence model); trpB (Q64SX9; by sequence model)
- Bacteroides thetaiotaomicron (strain ATCC 29148 / DSM 2079 / JCM 5827 / CCUG 10774 / NCTC 10582 / VPI-5482 / E50): trpB (Q8AAD2; by sequence model); trpA (Q8AAD8; by sequence model)
- Beijerinckia indica subsp. indica (strain ATCC 9039 / DSM 1715 / NCIMB 8712): trpA (B2IF46; by sequence model); trpB (B2IF48; by sequence model)
- Bifidobacterium longum (strain NCC 2705): trpA (Q8G691; by sequence model)
- Blochmanniella floridana: trpA (Q7VQZ9; by sequence model); trpB (Q7VR00; by sequence model)
- Blochmanniella pennsylvanica (strain BPEN): trpB (Q492N6; by sequence model)
- Bordetella bronchiseptica (strain ATCC BAA-588 / NCTC 13252 / RB50) (Alcaligenes bronchisepticus): trpB (Q7WD04; by sequence model); trpA (Q7WD05; by sequence model)
- Bordetella parapertussis (strain 12822 / ATCC BAA-587 / NCTC 13253): trpB (Q7W5G8; by sequence model); trpA (Q7W5G9; by sequence model)
- Bordetella pertussis (strain Tohama I / ATCC BAA-589 / NCTC 13251): trpA (Q7VTF0; by sequence model); trpB (Q7VTF1; by sequence model)
- Bordetella petrii (strain ATCC BAA-461 / DSM 12804 / CCUG 43448 / CIP 107267 / Se-1111R): trpB (A9IIE0; by sequence model)
- Bradyrhizobium diazoefficiens (strain JCM 10833 / BCRC 13528 / IAM 13628 / NBRC 14792 / USDA 110): trpA (Q89WE4; by sequence model); trpB (Q89WE5; by sequence model)
- Bradyrhizobium sp. (strain BTAi1 / ATCC BAA-1182): trpB (A5E8A4; by sequence model)
- Bradyrhizobium sp. (strain ORS 278): trpA (A4YJI5; by sequence model); trpB (A4YJI6; by sequence model)
- Brucella abortus (strain 2308): trpB (Q2YQW5; by sequence model); trpA (Q2YQW7; by sequence model)
- Brucella abortus (strain S19): trpA (B2S9A3; by sequence model); trpB (B2S9A5; by sequence model)
- Brucella abortus biovar 1 (strain 9-941): trpB (Q57AF0; by sequence model); trpA (Q57AF2; by sequence model)
- Brucella anthropi (strain ATCC 49188 / DSM 6882 / CCUG 24695 / JCM 21032 / LMG 3331 / NBRC 15819 / NCTC 12168 / Alc 37) (Ochrobactrum anthropi): trpB (A6WX28; by sequence model); trpA (A6WX30; by sequence model)
- Brucella canis (strain ATCC 23365 / NCTC 10854 / RM-666): trpA (A9M9U0; by sequence model); trpB (A9M9U2; by sequence model)
- Brucella melitensis biotype 1 (strain ATCC 23456 / CCUG 17765 / NCTC 10094 / 16M): trpA (Q8YE59; by sequence model); trpB (Q8YE60; by sequence model)
- Brucella melitensis biotype 2 (strain ATCC 23457): trpA (C0RFZ2; by sequence model); trpB (C0RFZ4; by sequence model)
- Brucella ovis (strain ATCC 25840 / 63/290 / NCTC 10512): trpA (A5VT61; by sequence model)
- Brucella suis (strain ATCC 23445 / NCTC 10510): trpA (B0CJK6; by sequence model); trpB (B0CJK8; by sequence model)
- Brucella suis biovar 1 (strain 1330): trpB (Q8FXY4; by sequence model); trpA (Q8FXY6; by sequence model)
- Buchnera aphidicola subsp. Acyrthosiphon pisum (strain 5A): trpA (B8D970; by sequence model)
- Buchnera aphidicola subsp. Acyrthosiphon pisum (strain APS) (Acyrthosiphon pisum symbiotic bacterium): trpA (P57365; by sequence model); trpB (Q44685)
- Buchnera aphidicola subsp. Acyrthosiphon pisum (strain Tuc7): trpA (B8D7H4; by sequence model)
- Buchnera aphidicola subsp. Baizongia pistaciae (strain Bp): trpA (P59457; by sequence model); trpB (P59458; by sequence model)
- Buchnera aphidicola subsp. Diuraphis noxia: trpB (O68428); trpA (O68429; by sequence model)
- Buchnera aphidicola subsp. Melaphis rhois: trpB (Q44687); trpA (Q9RQ33; by sequence model)
- Buchnera aphidicola subsp. Rhopalosiphum maidis: trpB (Q44686)
- Buchnera aphidicola subsp. Rhopalosiphum padi: trpB (Q44688)
- Buchnera aphidicola subsp. Schizaphis graminum (strain Sg): trpA (P42389; by sequence model); trpB (P42391)
- Buchnera aphidicola subsp. Schlechtendalia chinensis: trpA (Q44604; by sequence model); trpB (Q59169)
- Burkholderia ambifaria (strain MC40-6): trpA (B1Z1P1; by sequence model)
- Burkholderia cenocepacia (strain ATCC BAA-245 / DSM 16553 / LMG 16656 / NCTC 13227 / J2315 / CF5610) (Burkholderia cepacia (strain J2315)): trpA (B4EFK2; by sequence model)
- Burkholderia cenocepacia (strain HI2424): trpA (A0AZ71; by sequence model)
- Burkholderia lata (strain ATCC 17760 / DSM 23089 / LMG 22485 / NCIMB 9086 / R18194 / 383): trpA (Q393Y2; by sequence model)
- Burkholderia mallei (strain ATCC 23344): trpA (Q62AJ6; by sequence model)
- Burkholderia mallei (strain NCTC 10229): trpA (A2S138; by sequence model)
- Burkholderia mallei (strain NCTC 10247): trpA (A3MBU6; by sequence model)
- Burkholderia mallei (strain SAVP1): trpA (A1UZ42; by sequence model)
- Burkholderia multivorans (strain ATCC 17616 / 249): trpA (A9AMA5; by sequence model)
- Burkholderia orbicola (strain AU 1054): trpA (Q1BM66; by sequence model)
- Burkholderia orbicola (strain MC0-3): trpA (B1K366; by sequence model)
- Burkholderia pseudomallei (strain 1106a): trpA (A3P7M8; by sequence model)
- Burkholderia pseudomallei (strain 668): trpA (A3NM66; by sequence model)
- Burkholderia pseudomallei (strain K96243): trpA (Q63JM0; by sequence model)
- Burkholderia thailandensis (strain ATCC 700388 / DSM 13276 / CCUG 48851 / CIP 106301 / E264): trpA (Q2T7G9; by sequence model)
- Caldanaerobacter subterraneus subsp. tengcongensis (strain DSM 15242 / JCM 11007 / NBRC 100824 / MB4) (Thermoanaerobacter tengcongensis): trpB (Q8R9M9; by sequence model); trpA (Q8R9N0; by sequence model)
- Caldicellulosiruptor bescii (strain ATCC BAA-1888 / DSM 6725 / KCTC 15123 / Z-1320) (Anaerocellum thermophilum): trpA (B9MKC6; by sequence model)
- Caldicellulosiruptor saccharolyticus (strain ATCC 43494 / DSM 8903 / Tp8T 6331): trpA (A4XLM3; by sequence model)
- Camptotheca acuminata (Happy tree): TSB (O50046)
- Campylobacter jejuni (strain RM1221): trpA (Q5HWB8; by sequence model); trpB (Q5HWB9; by sequence model)
- Campylobacter jejuni subsp. doylei (strain ATCC BAA-1458 / RM4099 / 269.97): trpA (A7H522; by sequence model); trpB (A7H523; by sequence model)
- Campylobacter jejuni subsp. jejuni serotype O:2 (strain ATCC 700819 / NCTC 11168): trpA (Q9PIF1; by sequence model); trpB (Q9PIF2; by sequence model)
- Campylobacter jejuni subsp. jejuni serotype O:23/36 (strain 81-176): trpB (A1VY69; by sequence model); trpA (A1VY70; by sequence model)
- Campylobacter jejuni subsp. jejuni serotype O:6 (strain 81116 / NCTC 11828): trpB (A8FKD7; by sequence model); trpA (A8FKD8; by sequence model)
- Carboxydothermus hydrogenoformans (strain ATCC BAA-161 / DSM 6008 / Z-2901): trpA (Q3ABS4; by sequence model)
- Caulobacter sp. (strain K31): trpA (B0T694; by sequence model)
- Caulobacter vibrioides (strain ATCC 19089 / CIP 103742 / CB 15) (Caulobacter crescentus): trpB (P12290); trpA (P12291; by sequence model)
- Caulobacter vibrioides (strain NA1000 / CB15N) (Caulobacter crescentus): trpA (B8H661; by sequence model)
- Cereibacter sphaeroides (strain ATCC 17023 / DSM 158 / JCM 6121 / CCUG 31486 / LMG 2827 / NBRC 12203 / NCIMB 8253 / ATH 2.4.1.) (Rhodobacter sphaeroides): trpB (Q9X4E5); trpA (Q9X4E8; by sequence model)
- Cereibacter sphaeroides (strain ATCC 17025 / ATH 2.4.3) (Rhodobacter sphaeroides): trpA (A4WPE1; by sequence model)
- Cereibacter sphaeroides (strain ATCC 17029 / ATH 2.4.9) (Rhodobacter sphaeroides): trpA (A3PMM5; by sequence model)
- Cereibacter sphaeroides (strain KD131 / KCTC 12085) (Rhodobacter sphaeroides): trpA (B9KMG7; by sequence model)
- Chelativorans sp. (strain BNC1): trpB (Q11KK9; by sequence model)
- Chlamydia caviae (strain ATCC VR-813 / DSM 19441 / 03DC25 / GPIC) (Chlamydophila caviae): trpA (Q822W2; by sequence model); trpB2 (Q822W3); trpB1 (Q822W9)
- Chlamydia felis (strain Fe/C-56) (Chlamydophila felis): trpA (Q254T1; by sequence model)
- Chlamydia trachomatis serovar D (strain ATCC VR-885 / DSM 19411 / UW-3/Cx): trpB (O84172); trpA (O84173)
- Chlorobaculum parvum (strain DSM 263 / NCIMB 8327) (Chlorobium vibrioforme subsp. thiosulfatophilum): trpA (B3QPB1; by sequence model)
- Chlorobaculum tepidum (strain ATCC 49652 / DSM 12025 / NBRC 103806 / TLS) (Chlorobium tepidum): trpA (Q8KEZ7; by sequence model); trpB-1 (Q8KF11; by sequence model)
- Chlorobium chlorochromatii (strain CaD3): trpA (Q3AR00; by sequence model)
- Chlorobium limicola (strain DSM 245 / NBRC 103803 / 6330): trpA (B3EGF7; by sequence model)
- Chlorobium luteolum (strain DSM 273 / BCRC 81028 / 2530) (Pelodictyon luteolum): trpA (Q3B5F2; by sequence model)
- Chlorobium phaeobacteroides (strain BS1): trpA (B3ENW0; by sequence model)
- Chlorobium phaeobacteroides (strain DSM 266 / SMG 266 / 2430): trpA (A1BHS2; by sequence model)
- Chlorobium phaeovibrioides (strain DSM 265 / 1930) (Prosthecochloris vibrioformis (strain DSM 265)): trpA (A4SDQ2; by sequence model)
- Chloroflexus aggregans (strain MD-66 / DSM 9485): trpA (B8G5G4; by sequence model)
- Chloroflexus aurantiacus (strain ATCC 29364 / DSM 637 / Y-400-fl): trpA (B9LKB2; by sequence model)
- Chloroflexus aurantiacus (strain ATCC 29366 / DSM 635 / J-10-fl): trpA (A9WFI5; by sequence model)
- Christiangramia forsetii (strain DSM 17595 / CGMCC 1.15422 / KT0803) (Gramella forsetii): trpA (A0M4T5; by sequence model)
- Chromobacterium violaceum (strain ATCC 12472 / DSM 30191 / JCM 1249 / CCUG 213 / NBRC 12614 / NCIMB 9131 / NCTC 9757 / MK): trpB (Q7NUD8; by sequence model); trpA (Q7NUD9; by sequence model)
- Chromohalobacter israelensis (strain ATCC BAA-138 / DSM 3043 / CIP 106854 / NCIMB 13768 / 1H11) (Chromohalobacter salexigens): trpA (Q1QY41; by sequence model)
- Citrifermentans bemidjiense (strain ATCC BAA-1014 / DSM 16622 / JCM 12645 / Bem) (Geobacter bemidjiensis): trpA (B5EAK6; by sequence model)
- Citrobacter koseri (strain ATCC BAA-895 / CDC 4225-83 / SGSC4696): trpA (A8AG60; by sequence model); trpB (A8AG61; by sequence model)
- Clavibacter michiganensis subsp. michiganensis (strain NCPPB 382): trpB (A5CRV6; by sequence model)
- Clavibacter sepedonicus (Clavibacter michiganensis subsp. sepedonicus): trpB (B0REU1; by sequence model)
- Clostridium acetobutylicum (strain ATCC 824 / DSM 792 / JCM 1419 / IAM 19013 / LMG 5710 / NBRC 13948 / NRRL B-527 / VKM B-1787 / 2291 / W): trpB (Q97EF5; by sequence model); trpA (Q97EF6; by sequence model)
- Clostridium beijerinckii (strain ATCC 51743 / NCIMB 8052) (Clostridium acetobutylicum): trpB (A6LU96; by sequence model); trpA (A6LU97; by sequence model)
- Clostridium botulinum (strain Alaska E43 / Type E3): trpB (B2V2T4; by sequence model)
- Clostridium botulinum (strain Eklund 17B / Type B): trpB (B2TM49; by sequence model)
- Clostridium kluyveri (strain ATCC 8527 / DSM 555 / NBRC 12016 / NCIMB 10680 / K1): trpB (A5N7P0; by sequence model); trpA (A5N7P1; by sequence model)
- Clostridium kluyveri (strain NBRC 12016): trpB (B9E151; by sequence model); trpA (B9E152; by sequence model)
- Clostridium novyi (strain NT): trpB (A0PYH3; by sequence model)
- Coprinopsis cinerea (Inky cap fungus) (Hormographiella aspergillata): TRP-1 (P16578)
- Coprinopsis cinerea (strain Okayama-7 / 130 / ATCC MYA-4618 / FGSC 9003) (Inky cap fungus) (Hormographiella aspergillata): TRP-1 (A8NEP3)
- Corynebacterium aurimucosum (strain ATCC 700975 / DSM 44827 / CIP 107346 / CN-1) (Corynebacterium nigricans): trpA (C3PKY7; by sequence model)
- Corynebacterium diphtheriae (strain ATCC 700971 / NCTC 13129 / Biotype gravis): trpA (Q6NEB5; by sequence model)
- Corynebacterium efficiens (strain DSM 44549 / YS-314 / AJ 12310 / JCM 11189 / NBRC 100395): trpA (Q8FLJ5; by sequence model); trpB1 (Q8FLJ6); trpB2 (Q8FT12)
- Corynebacterium glutamicum (strain ATCC 13032 / DSM 20300 / JCM 1318 / BCRC 11384 / CCUG 27702 / LMG 3730 / NBRC 12168 / NCIMB 10025 / NRRL B-2784 / 534): trpB (P06561); trpA (P06562; by sequence model)
- Corynebacterium glutamicum (strain R): trpB (A4QI76; by sequence model); trpA (A4QI77; by sequence model)
- Corynebacterium urealyticum (strain ATCC 43042 / DSM 7109): trpA (B1VH82; by sequence model)
- Coxiella burnetii (strain CbuK_Q154) (Coxiella burnetii (strain Q154)): trpA (B6J7I2; by sequence model)
- Coxiella burnetii (strain Dugway 5J108-111): trpA (A9KE95; by sequence model)
- Coxiella burnetii (strain RSA 331 / Henzerling II): trpA (A9NDN6; by sequence model)
- Coxiella burnetii (strain RSA 493 / Nine Mile phase I): trpA (Q83CG2; by sequence model)
- Crocosphaera subtropica (strain ATCC 51142 / BH68) (Cyanothece sp. (strain ATCC 51142)): trpA (B1WNQ1; by sequence model)
- Cronobacter sakazakii (strain ATCC BAA-894) (Enterobacter sakazakii): trpB (A7MMG1; by sequence model); trpA (A7MMG7; by sequence model)
- Cupriavidus metallidurans (strain ATCC 43123 / DSM 2839 / NBRC 102507 / CH34) (Ralstonia metallidurans): trpA (Q1LKI4; by sequence model)
- Cupriavidus pinatubonensis (strain JMP 134 / LMG 1197) (Cupriavidus necator (strain JMP 134)): trpA (Q46YW7; by sequence model)
- Cupriavidus taiwanensis (strain DSM 17343 / BCRC 17206 / CCUG 44338 / CIP 107171 / LMG 19424 / R1) (Ralstonia taiwanensis (strain LMG 19424)): trpA (B3R113; by sequence model)
- Cyanidioschyzon merolae (strain NIES-3377 / 10D) (Unicellular red alga): trpA (O22018; by sequence model)
- Cyanidium caldarium (Red alga): trpA (P34793; by sequence model); trpA (Q9TLW8; by sequence model)
- Cyanothece sp. (strain PCC 7425 / ATCC 29141): trpA (B8HPH2; by sequence model)
- Dechloromonas aromatica (strain RCB): trpA (Q47HQ4; by sequence model); trpB (Q47HQ5; by sequence model)
- Dehalococcoides mccartyi (strain ATCC BAA-2100 / JCM 16839 / KCTC 5957 / BAV1): trpA (A5FPL3; by sequence model)
- Dehalococcoides mccartyi (strain ATCC BAA-2266 / KCTC 15142 / 195) (Dehalococcoides ethenogenes (strain 195)): trpA (Q3Z6G1; by sequence model)
- Dehalococcoides mccartyi (strain CBDB1): trpA (Q3ZZ10; by sequence model)
- Deinococcus radiodurans (strain ATCC 13939 / DSM 20539 / JCM 16871 / CCUG 27074 / LMG 4051 / NBRC 15346 / NCIMB 9279 / VKM B-1422 / R1): trpA (Q9RVT0; by sequence model); trpB (Q9RVT1; by sequence model)
- Delftia acidovorans (strain DSM 14801 / SPH-1): trpA (A9BNH8; by sequence model)
- Desulfatibacillum aliphaticivorans: trpA (B8FA37; by sequence model)
- Desulforapulum autotrophicum (strain ATCC 43914 / DSM 3382 / VKM B-1955 / HRM2) (Desulfobacterium autotrophicum): trpA (C0QMA1; by sequence model)
- Desulfosudis oleivorans (strain DSM 6200 / JCM 39069 / Hxd3) (Desulfococcus oleovorans): trpA (A8ZZW7; by sequence model)
- Desulfotalea psychrophila (strain LSv54 / DSM 12343): trpA (Q6AMR6; by sequence model)
- Desulfovibrio desulfuricans (strain ATCC 27774 / DSM 6949 / MB): trpA (B8J160; by sequence model)
- Desulfurococcus amylolyticus (strain DSM 18924 / JCM 16383 / VKM B-2413 / 1221n) (Desulfurococcus kamchatkensis): trpB (B8D4P0; by sequence model)
- Dictyoglomus thermophilum (strain ATCC 35947 / DSM 3960 / H-6-12): trpA (B5YD09; by sequence model)
- Dictyoglomus turgidum (strain DSM 6724 / Z-1310): trpA (B8DZP8; by sequence model)
- Dinoroseobacter shibae (strain DSM 16493 / NCIMB 14021 / DFL 12): trpB (A8LSF9; by sequence model)
- Ectopseudomonas mendocina (strain ymp) (Pseudomonas mendocina): trpA (A4XNC8; by sequence model)
- Edwardsiella ictaluri (strain 93-146): trpA (C5BDB6; by sequence model); trpB (C5BDB7; by sequence model)
- Elusimicrobium minutum (strain Pei191): trpB (B2KCI5; by sequence model)
- Enterobacter sp. (strain 638): trpB (A4WB02; by sequence model); trpA (A4WB03; by sequence model)
- Erwinia tasmaniensis (strain DSM 17950 / CFBP 7177 / CIP 109463 / NCPPB 4357 / Et1/99): trpA (B2VKT1; by sequence model); trpB (B2VKT2; by sequence model)
- Erythrobacter litoralis (strain HTCC2594): trpA (Q2N9N0; by sequence model)
- Escherichia coli (strain 55989 / EAEC): trpA (B7L492; by sequence model); trpB (B7L493; by sequence model)
- Escherichia coli (strain ATCC 8739 / DSM 1576 / NBRC 3972 / NCIMB 8545 / WDCM 00012 / Crooks): trpB (B1ITJ4; by sequence model); trpA (B1ITJ5; by sequence model)
- Escherichia coli (strain K12 / DH10B): trpA (B1XBK9; by sequence model); trpB (B1XBL0; by sequence model)
- Escherichia coli (strain K12 / MC4100 / BW2952): trpA (C4ZTV3; by sequence model)
- Escherichia coli (strain K12): trpA (P0A877; by sequence model); trpB (P0A879)
- Escherichia coli (strain SE11): trpA (B6I9X4; by sequence model); trpB (B6I9X5; by sequence model)
- Escherichia coli (strain SMS-3-5 / SECEC): trpB (B1LH31; by sequence model); trpA (B1LH32; by sequence model)
- Escherichia coli (strain UTI89 / UPEC): trpB (Q1RCA6; by sequence model); trpA (Q1RCA7; by sequence model)
- Escherichia coli O127:H6 (strain E2348/69 / EPEC): trpA (B7UR66; by sequence model); trpB (B7UR67; by sequence model)
- Escherichia coli O139:H28 (strain E24377A / ETEC): trpA (A7ZL78; by sequence model); trpB (A7ZL79; by sequence model)
- Escherichia coli O157:H7: trpA (Q8X7B5; by sequence model); trpB (Q8X7B6; by sequence model)
- Escherichia coli O157:H7 (strain EC4115 / EHEC): trpA (B5YZP0; by sequence model); trpB (B5YZP1; by sequence model)
- Escherichia coli O17:K52:H18 (strain UMN026 / ExPEC): trpA (B7N473; by sequence model); trpB (B7N474; by sequence model)
- Escherichia coli O1:K1 / APEC: trpA (A1AAN0; by sequence model); trpB (A1AAN1; by sequence model)
- Escherichia coli O45:K1 (strain S88 / ExPEC): trpA (B7ML76; by sequence model); trpB (B7ML77; by sequence model)
- Escherichia coli O6:H1 (strain CFT073 / ATCC 700928 / UPEC): trpB (Q8FHV9; by sequence model); trpA (Q8FHW0; by sequence model)
- Escherichia coli O6:K15:H31 (strain 536 / UPEC): trpB (Q0TIA9; by sequence model); trpA (Q0TIB0; by sequence model)
- Escherichia coli O7:K1 (strain IAI39 / ExPEC): trpA (B7NVN0; by sequence model); trpB (B7NVN1; by sequence model)
- Escherichia coli O8 (strain IAI1): trpA (B7LY16; by sequence model); trpB (B7LY17; by sequence model)
- Escherichia coli O81 (strain ED1a): trpA (B7MU99; by sequence model); trpB (B7MUA0; by sequence model)
- Escherichia coli O9:H4 (strain HS): trpA (A7ZZJ6; by sequence model); trpB (A7ZZJ7; by sequence model)
- Escherichia fergusonii (strain ATCC 35469 / DSM 13698 / CCUG 18766 / IAM 14443 / JCM 21226 / LMG 7866 / NBRC 102419 / NCTC 12128 / CDC 0568-73): trpB (B7LS19; by sequence model); trpA (B7LS20; by sequence model)
- Exiguobacterium artemiae (strain DSM 17290 / CCUG 55495 / CIP 109462 / JCM 13490 / 255-15) (Exiguobacterium sibiricum): trpB (B1YLS4; by sequence model)
- Fervidobacterium nodosum (strain ATCC 35602 / DSM 5306 / Rt17-B1): trpB (A7HMG8; by sequence model)
- Flavobacterium johnsoniae (strain ATCC 17061 / DSM 2064 / JCM 8514 / BCRC 14874 / CCUG 350202 / NBRC 14942 / NCIMB 11054 / UW101) (Cytophaga johnsonae): trpA (A5FA76; by sequence model)
- Flavobacterium psychrophilum (strain ATCC 49511 / DSM 21280 / CIP 103535 / JIP02/86): trpA (A6GWZ0; by sequence model)
- Francisella philomiragia subsp. philomiragia (strain ATCC 25017 / CCUG 19701 / FSC 153 / O#319-036): trpB (B0TWI3; by sequence model)
- Francisella tularensis subsp. holarctica (strain FTNF002-00 / FTA): trpA (A7N9D1; by sequence model); trpB (A7N9D2; by sequence model)
- Francisella tularensis subsp. holarctica (strain LVS): trpB (Q2A5V3; by sequence model); trpA (Q2A5V4; by sequence model)
- Francisella tularensis subsp. holarctica (strain OSU18): trpB (Q0BP45; by sequence model); trpA (Q0BP46; by sequence model)
- Francisella tularensis subsp. mediasiatica (strain FSC147): trpB (B2SEK7; by sequence model); trpA (B2SEK8; by sequence model)
- Francisella tularensis subsp. novicida (strain ATCC 15482 / CCUG 33449 / U112): trpB (A0Q8M6; by sequence model)
- Francisella tularensis subsp. tularensis (strain FSC 198): trpB (Q14FN2; by sequence model); trpA (Q14FN3; by sequence model)
- Francisella tularensis subsp. tularensis (strain SCHU S4 / Schu 4): trpB (Q5NE79; by sequence model); trpA (Q5NE80; by sequence model)
- Francisella tularensis subsp. tularensis (strain WY96-3418): trpB (A4IVS4; by sequence model); trpA (A4IVS5; by sequence model)
- Fusobacterium nucleatum subsp. nucleatum (strain ATCC 25586 / DSM 15643 / BCRC 10681 / CIP 101130 / JCM 8532 / KCTC 2640 / LMG 13131 / VPI 4355): trpB (Q8RGH8; by sequence model)
- Geobacillus kaustophilus (strain HTA426): trpA (Q5KXV2; by sequence model)
- Geobacillus sp. (strain WCH70): trpA (C5D3D3; by sequence model)
- Geobacillus stearothermophilus (Bacillus stearothermophilus): trpA (P19867; by sequence model); trpB (P19868)
- Geobacillus thermodenitrificans (strain NG80-2): trpA (A4IQ81; by sequence model); trpB (A4IQ82; by sequence model)
- Geobacter metallireducens (strain ATCC 53774 / DSM 7210 / GS-15): trpA (Q39SS2; by sequence model)
- Geobacter sp. (strain M21): trpA (C6E1P3; by sequence model)
- Geobacter sulfurreducens (strain ATCC 51573 / DSM 12127 / PCA): trpA (Q74AI3; by sequence model)
- Geotalea daltonii (strain DSM 22248 / JCM 15807 / FRC-32) (Geobacter daltonii): trpA (B9M7D5; by sequence model)
- Geotalea uraniireducens (strain Rf4) (Geobacter uraniireducens): trpA (A5G6M1; by sequence model)
- Gillisella ampelina (strain ATCC BAA-846 / DSM 112012 / S4) (Agrobacterium vitis): trpB (B9JXV6; by sequence model); trpA (B9JXV7; by sequence model)
- Gloeobacter violaceus (strain ATCC 29082 / PCC 7421): trpB (Q7NGX9; by sequence model); trpA (Q7NHC5; by sequence model)
- Gluconacetobacter diazotrophicus (strain ATCC 49037 / DSM 5601 / CCUG 37298 / CIP 103539 / LMG 7603 / PAl5): trpA (A9HE84; by sequence model)
- Gluconobacter oxydans (strain 621H) (Gluconobacter suboxydans): trpA (Q5FRN3; by sequence model)
- Gracilaria tenuistipitata var. liui (Red alga): trpA (Q6B8L2; by sequence model)
- Granulibacter bethesdensis (strain ATCC BAA-1260 / CGDNIH1): trpA (Q0BQJ0; by sequence model)
- Haemophilus influenzae (strain 86-028NP): trpB (Q4QKF5; by sequence model); trpA (Q4QKF6; by sequence model)
- Haemophilus influenzae (strain ATCC 51907 / DSM 11121 / KW20 / Rd): trpA (P43759; by sequence model); trpB (P43760)
- Haemophilus influenzae (strain PittEE): trpB (A5UC40; by sequence model); trpA (A5UC41; by sequence model)
- Haemophilus influenzae (strain PittGG): trpB (A5UEU5; by sequence model); trpA (A5UEU6; by sequence model)
- Halalkalibacterium halodurans (strain ATCC BAA-125 / DSM 18197 / FERM 7344 / JCM 9153 / C-125) (Bacillus halodurans): trpA (Q9KCA9; by sequence model); trpB (Q9KCB0; by sequence model)
- Haloarcula marismortui (strain ATCC 43049 / DSM 3752 / JCM 8966 / VKM B-1809) (Halobacterium marismortui): trpA (Q5V140; by sequence model)
- Halobacterium salinarum (strain ATCC 29341 / DSM 671 / R1): trpB (B0R332; by sequence model); trpA (B0R333; by sequence model)
- Halobacterium salinarum (strain ATCC 700922 / JCM 11081 / NRC-1) (Halobacterium halobium): trpA (Q9HSB9; by sequence model); trpB (Q9HSC0)
- Haloferax volcanii (strain ATCC 29605 / DSM 3757 / JCM 8879 / NBRC 14742 / NCIMB 2012 / VKM B-1768 / DS2) (Halobacterium volcanii): trpA (P18284; by sequence model); trpB (P18285)
- Halorhodospira halophila (strain DSM 244 / SL1) (Ectothiorhodospira halophila (strain DSM 244 / SL1)): trpA (A1WY05; by sequence model)
- Helicobacter hepaticus (strain ATCC 51449 / 3B1): trpB (Q7VGA7; by sequence model); trpA (Q7VGA8; by sequence model)
- Helicobacter pylori (strain ATCC 700392 / 26695) (Campylobacter pylori): trpA (P56141; by sequence model); trpB (P56142)
- Helicobacter pylori (strain DSM 105292 / G27): trpA (B5Z8S2; by sequence model)
- Helicobacter pylori (strain HPAG1): trpA (Q1CRX0; by sequence model)
- Helicobacter pylori (strain J99 / ATCC 700824) (Campylobacter pylori J99): trpB (Q9ZJU9); trpA (Q9ZJV0; by sequence model)
- Helicobacter pylori (strain P12): trpA (B6JNB7; by sequence model)
- Helicobacter pylori (strain Shi470): trpA (B2UV41; by sequence model)
- Herminiimonas arsenicoxydans: trpA (A4G4G3; by sequence model)
- Herpetosiphon aurantiacus (strain ATCC 23779 / DSM 785 / 114-95): trpA (A9B6M7; by sequence model)
- Histophilus somni (strain 2336) (Haemophilus somnus): trpA (B0UU33; by sequence model); trpB (B0UU34; by sequence model)
- Hydrogenovibrio crunogenus (strain DSM 25203 / XCL-2) (Thiomicrospira crunogena): trpA (Q31HH3; by sequence model)
- Idiomarina loihiensis (strain ATCC BAA-735 / DSM 15497 / L2-TR): trpA (Q5QX79; by sequence model)
- Jannaschia sp. (strain CCS1): trpB (Q28LA6; by sequence model); trpA (Q28LB1; by sequence model)
- Janthinobacterium sp. (strain Marseille) (Minibacterium massiliensis): trpA (A6T006; by sequence model)
- Karelsulcia muelleri (strain GWSS) (Sulcia muelleri): trpA (A8Z5Y2; by sequence model)
- Klebsiella aerogenes (Enterobacter aerogenes): trpA (P00930; by sequence model); trpB (P14552)
- Klebsiella pneumoniae subsp. pneumoniae (strain ATCC 700721 / MGH 78578): trpA (A6T7W5; by sequence model); trpB (A6T7W6; by sequence model)
- Klebsiella variicola (strain 342) (Klebsiella pneumoniae): trpB (B5XT02; by sequence model); trpA (B5XT03; by sequence model)
- Koribacter versatilis (strain Ellin345): trpB (Q1ISI9; by sequence model)
- Lachnospira eligens (strain ATCC 27750 / DSM 3376 / VPI C15-48 / C15-B4) (Eubacterium eligens): trpA (C4Z135; by sequence model)
- Lacticaseibacillus casei (Lactobacillus casei): trpA (P17166; by sequence model); trpB (P17167)
- Lacticaseibacillus casei (strain BL23) (Lactobacillus casei): trpB (B3W6W6; by sequence model)
- Lacticaseibacillus paracasei (strain ATCC 334 / BCRC 17002 / CCUG 31169 / CIP 107868 / KCTC 3260 / NRRL B-441) (Lactobacillus paracasei): trpB (Q03CY3; by sequence model)
- Lactiplantibacillus plantarum (strain ATCC BAA-793 / NCIMB 8826 / WCFS1) (Lactobacillus plantarum): trpA (Q88WH9; by sequence model); trpB (Q88WI0; by sequence model)
- Lactococcus lactis subsp. cremoris (strain MG1363): trpB (A2RK24; by sequence model); trpA (A2RK25; by sequence model)
- Lactococcus lactis subsp. cremoris (strain SK11): trpB (Q02YB7; by sequence model); trpA (Q02YB8; by sequence model)
- Lactococcus lactis subsp. lactis (strain IL1403) (Streptococcus lactis): trpA (Q01997; by sequence model); trpB (Q01998)
- Laribacter hongkongensis (strain HLHK9): trpA (C1D702; by sequence model)
- Legionella pneumophila (strain Corby): trpB (A5IBF7; by sequence model); trpA (A5IBF8; by sequence model)
- Legionella pneumophila (strain Lens): trpA (Q5WX31; by sequence model); trpB (Q5WX32; by sequence model)
- Legionella pneumophila (strain Paris): trpA (Q5X5Q1; by sequence model); trpB (Q5X5Q2; by sequence model)
- Legionella pneumophila subsp. pneumophila (strain Philadelphia 1 / ATCC 33152 / DSM 7513): trpA (Q5ZVY3; by sequence model); trpB (Q5ZVY4; by sequence model)
- Leifsonia xyli subsp. xyli (strain CTCB07): trpA (Q6AF66; by sequence model); trpB (Q6AF67; by sequence model)
- Leptospira biflexa serovar Patoc (strain Patoc 1 / ATCC 23582 / Paris): trpB (B0SM57; by sequence model); trpA (Q5MI53; by sequence model)
- Leptospira biflexa serovar Patoc (strain Patoc 1 / Ames): trpA (B0SDM7; by sequence model); trpB (B0SDM8; by sequence model)
- Leptospira borgpetersenii serovar Hardjo-bovis (strain JB197): trpA (Q04U62; by sequence model); trpB (Q04U63; by sequence model)
- Leptospira borgpetersenii serovar Hardjo-bovis (strain L550): trpA (Q053M5; by sequence model); trpB (Q053M6; by sequence model)
- Leptospira interrogans serogroup Icterohaemorrhagiae serovar Lai (strain 56601): trpB (Q8F149; by sequence model); trpA (Q8F150; by sequence model)
- Leptospira interrogans serogroup Icterohaemorrhagiae serovar copenhageni (strain Fiocruz L1-130): trpA (Q72U04; by sequence model); trpB (Q72U05; by sequence model)
- Leptothrix cholodnii (strain ATCC 51168 / LMG 8142 / SP-6) (Leptothrix discophora (strain SP-6)): trpB (B1XY48; by sequence model); trpA (B1XY49; by sequence model)
- Listeria innocua serovar 6a (strain ATCC BAA-680 / CLIP 11262): trpB (Q92B81; by sequence model); trpA (Q92B82; by sequence model)
- Listeria monocytogenes serotype 4a (strain HCC23): trpB (B8DHB4; by sequence model); trpA (B8DHB5; by sequence model)
- Listeria monocytogenes serotype 4b (strain CLIP80459): trpA (C1KVS4; by sequence model); trpB (C1KVS5; by sequence model)
- Listeria monocytogenes serotype 4b (strain F2365): trpB (Q71Z40; by sequence model); trpA (Q71Z41; by sequence model)
- Listeria monocytogenes serovar 1/2a (strain ATCC BAA-679 / EGD-e): trpB (Q8Y6Q6; by sequence model); trpA (Q8Y6Q7; by sequence model)
- Listeria welshimeri serovar 6b (strain ATCC 35897 / DSM 20650 / CCUG 15529 / CIP 8149 / NCTC 11857 / SLCC 5334 / V8): trpA (A0AJ79; by sequence model); trpB (A0AJ80; by sequence model)
- Mannheimia succiniciproducens (strain KCTC 0769BP / MBEL55E): trpA (Q65TE9; by sequence model); trpB (Q65TF0; by sequence model)
- Maridesulfovibrio salexigens (strain ATCC 14822 / DSM 2638 / NCIMB 8403 / VKM B-1763) (Desulfovibrio salexigens): trpA (C6C1D1; by sequence model)
- Marinobacter nauticus (strain ATCC 700491 / DSM 11845 / VT8) (Marinobacter aquaeolei): trpA (A1U0X2; by sequence model)
- Mesorhizobium japonicum (strain LMG 29417 / CECT 9101 / MAFF 303099) (Mesorhizobium loti (strain MAFF 303099)): trpA (Q98CN6; by sequence model); trpB (Q98CN7; by sequence model)
- Methanocaldococcus jannaschii (strain ATCC 43067 / DSM 2661 / JAL-1 / JCM 10045 / NBRC 100440) (Methanococcus jannaschii): trpB (Q60179); trpA (Q60180; by sequence model)

Enzyme classification: EC 4.2.1.20, tryptophan synthase
Gene Ontology function: GO:0004834 tryptophan synthase activity
Cross-references: EcoCyc TRYPSYN-RXN; MetaCyc TRYPSYN-RXN; KEGG R02722
Comment: Multi-step reaction: RHEA:14081 and RHEA:26434
Rhea entry RHEA:10532. (part 1 of 2)
